Reaction: Peonidin-3-glucoside (MNXM1366648) = Peonidin-3,5-O-di-beta-glucopyranoside (MNXM73272)
Not balanced or not checked.

The same reaction in each source database:
- ModelSEED: Peonidin-3-glucoside = peonidin 3,5-diglucoside

Names: RXN-9793.c

Source identifiers: ModelSEED rxn28494
MetaNetX MNXR178352
